Organism: Homo sapiens

Regulation collected from pathway and interaction resources:
Signalling regulators without a cited paper, each activates [this gene product]: CSF3, TNF [Wang]
NFKB1 complex induces transcription of [this gene product] [ExTRI, TRRUST; PMID 14662866, 15536164, 16622025, 17447895, 19707556, 20220144, 21649922, 24048788, 24391115, 9339356]
NFKB1+NFKB2 complex induces transcription of [this gene product] [ExTRI, TRRUST; PMID 14662866, 15536164, 16622025, 17447895, 19707556, 20220144, 21649922, 24048788, 24391115, 9339356]
NFKB1+REL complex induces transcription of [this gene product] [ExTRI, TRRUST; PMID 14662866, 15536164, 16622025, 17447895, 19707556, 20220144, 21649922, 24048788, 24391115, 9339356]
NFKB1+RELA complex induces transcription of [this gene product] [ExTRI, TRRUST; PMID 14662866, 15536164, 16622025, 17447895, 19707556, 20220144, 21649922, 24048788, 24391115, 9339356]
NFKB1+RELB complex induces transcription of [this gene product] [ExTRI, TRRUST; PMID 14662866, 15536164, 16622025, 17447895, 19707556, 20220144, 21649922, 24048788, 24391115, 9339356]
NFKB2 complex induces transcription of [this gene product] [ExTRI, TRRUST; PMID 14662866, 15536164, 16622025, 17447895, 19707556, 20220144, 21649922, 24048788, 24391115, 9339356]
NFKB2+REL complex induces transcription of [this gene product] [ExTRI, TRRUST; PMID 14662866, 15536164, 16622025, 17447895, 19707556, 20220144, 21649922, 24048788, 24391115, 9339356]
NFKB2+RELA complex induces transcription of [this gene product] [ExTRI, TRRUST; PMID 14662866, 15536164, 16622025, 17447895, 19707556, 20220144, 21649922, 24048788, 24391115, 9339356]
NFKB2+RELB complex induces transcription of [this gene product] [ExTRI, TRRUST; PMID 14662866, 15536164, 16622025, 17447895, 19707556, 20220144, 21649922, 24048788, 24391115, 9339356]
REL complex induces transcription of [this gene product] [ExTRI, TRRUST; PMID 14662866, 15536164, 16622025, 17447895, 19707556, 20220144, 21649922, 24048788, 24391115, 9339356]
RELA complex induces transcription of [this gene product] [ExTRI, TRRUST; PMID 14662866, 15536164, 16622025, 17447895, 19707556, 20220144, 21649922, 24048788, 24391115, 9339356]
RELA+RELB complex induces transcription of [this gene product] [ExTRI, TRRUST; PMID 14662866, 15536164, 16622025, 17447895, 19707556, 20220144, 21649922, 24048788, 24391115, 9339356]
RELB complex induces transcription of [this gene product] [ExTRI, TRRUST; PMID 14662866, 15536164, 16622025, 17447895, 19707556, 20220144, 21649922, 24048788, 24391115, 9339356]
REL+RELA complex induces transcription of [this gene product] [ExTRI, TRRUST; PMID 14662866, 15536164, 16622025, 17447895, 19707556, 20220144, 21649922, 24048788, 24391115, 9339356]
REL+RELB complex induces transcription of [this gene product] [ExTRI, TRRUST; PMID 14662866, 15536164, 16622025, 17447895, 19707556, 20220144, 21649922, 24048788, 24391115, 9339356]
CEBPB (CCAAT/enhancer-binding protein beta) induces transcription of [this gene product] [ExTRI, KEGG; PMID 17447895, 20220144, 21612443, 22851691]
NFKB1 (Nuclear factor NF-kappa-B p105 subunit) induces transcription of [this gene product] [KEGG, TRRUST, DoRothEA confidence D; PMID 15536164, 19707556, 20220144, 24391115]
RELA (Transcription factor p65) induces transcription of [this gene product] [ExTRI, TRRUST, DoRothEA confidence D; PMID 15536164, 19707556, 20220144, 24391115]
ESR1 (Estrogen receptor) induces transcription of [this gene product] [ExTRI, HTRIdb; PMID 21741997, 18414489]
STAT1 (Signal transducer and activator of transcription 1-alpha/beta) induces transcription of [this gene product] [ExTRI, NTNU.Curated, TRRUST, DoRothEA confidence D; PMID 24049731, 24391115]
GATA1 (Erythroid transcription factor) induces transcription of [this gene product] [ExTRI, NTNU.Curated; PMID 9339356]
NFAT5 (Nuclear factor of activated T-cells 5) induces transcription of [this gene product] [IntAct, SIGNOR, DoRothEA confidence D; PMID 22266867]
NR3C2 (Mineralocorticoid receptor) induces transcription of [this gene product] [TRRUST, DoRothEA confidence D; PMID 22469622]
STAT5A (Signal transducer and activator of transcription 5A) induces transcription of [this gene product] [ExTRI, Pavlidis2021; PMID 19229297]
STAT5B (Signal transducer and activator of transcription 5B) induces transcription of [this gene product] [Pavlidis2021; PMID 19229297]
hsa-miR-138-5p targets the mRNA of [this gene product] [miRTarBase; PMID 23300839]
Binding partners, no direction known: CCNC [HINT, HuRI, IntAct; PMID 33961781, 32296183]; FOS [KEGG]; [this gene product] [BioGRID, HINT, HPRD, HuRI, IntAct; PMID 7683678, 10684642, 12453412, 15642259, 18680288, 19227970, 20581821, 22928018, 23238252, 23542582, 23755875, 26240330, 27029347, 27796299, 27802058, 28837177, 29526433, 30063283, 31390134, 32647813, 8633182, 32296183]; MMP9 [HINT, HPRD, InnateDB; PMID 17721627, 17907186, 10339412, 1281792]

Intercellular roles and location: extracellular, intracellular, secreted

Target: LCN2
Identifier: P80188
Protein name: Neutrophil gelatinase-associated lipocalin